Ccne1: innate immunity interactions
Curated in InnateDB. Organism: Mus musculus.

- Ccne1 interacts with Tal1 (physical association; Ccne1 dna). chromatin immunoprecipitation assay, hematopoietic progenitor cell, hematopoietic cell line, PMID 19346495